Organism: Escherichia coli (strain ATCC 8739 / DSM 1576 / NBRC 3972 / NCIMB 8545 / WDCM 00012 / Crooks)

Sub-pathway: phosphatidylethanolamine from CDP-diacylglycerol
Step 2 of 2: Phosphatidylserine decarboxylase proenzyme, gene psd (EcolC_3850), UniProt B1IT43, EC 4.1.1.65
  a 1,2-diacyl-sn-glycero-3-phospho-L-serine + H(+) = a 1,2-diacyl-sn-glycero-3-phosphoethanolamine + CO2 [RHEA:20828]
  Cofactors: pyruvate
  Location: Cell membrane; Peripheral membrane protein
  Evidence for the pathway: by sequence model

Pathway: phosphatidylethanolamine biosynthesis (phospholipid metabolism) in Escherichia coli (strain ATCC 8739 / DSM 1576 / NBRC 3972 / NCIMB 8545 / WDCM 00012 / Crooks).
